Organism: Homo sapiens
Source: TRRUST v2
Content: regulatory links found by sentence-based text mining and checked by hand

Activated targets (1):
- SET (SET nuclear proto-oncogene): PMID 20570897

Transcription factor: SERTAD1 (SERTA domain containing 1)
